Organism: Salmonella schwarzengrund (strain CVM19633)

Sub-pathway: pyridoxal 5'-phosphate from pyridoxamine 5'-phosphate
Step 1 of 1: Pyridoxine/pyridoxamine 5'-phosphate oxidase, gene pdxH (SeSA_A1545), UniProt B4TV07, EC 1.4.3.5
  pyridoxamine 5'-phosphate + O2 + H2O = pyridoxal 5'-phosphate + H2O2 + NH4(+) [RHEA:15817]
  pyridoxine 5'-phosphate + O2 = pyridoxal 5'-phosphate + H2O2 [RHEA:15149]
  Cofactors: FMN
  Function: Catalyzes the oxidation of either pyridoxine 5'-phosphate (PNP) or pyridoxamine 5'-phosphate (PMP) into pyridoxal 5'-phosphate (PLP).
  Evidence for the pathway: by sequence model

Sub-pathway: pyridoxal 5'-phosphate from pyridoxine 5'-phosphate
Step 1 of 1: Pyridoxine/pyridoxamine 5'-phosphate oxidase, gene pdxH (SeSA_A1545), UniProt B4TV07, EC 1.4.3.5
  pyridoxamine 5'-phosphate + O2 + H2O = pyridoxal 5'-phosphate + H2O2 + NH4(+) [RHEA:15817]
  pyridoxine 5'-phosphate + O2 = pyridoxal 5'-phosphate + H2O2 [RHEA:15149]
  Cofactors: FMN
  Function: Catalyzes the oxidation of either pyridoxine 5'-phosphate (PNP) or pyridoxamine 5'-phosphate (PMP) into pyridoxal 5'-phosphate (PLP).
  Evidence for the pathway: by sequence model

Pathway: pyridoxal 5'-phosphate salvage (cofactor metabolism) in Salmonella schwarzengrund (strain CVM19633).
